RHEA:31307: dolichyl-P-Glc:Glc1Man9GlcNAc2-PP-dolichol alpha-1,3-glucosyltransferase

Enzyme classification: EC 2.4.1.265, dolichyl-P-Glc:Glc1Man9GlcNAc2-PP-dolichol alpha-1,3-glucosyltransferase
Equation: an alpha-D-Glc-(1->3)-alpha-D-Man-(1->2)-alpha-D-Man-(1->2)-alpha-D-Man-(1->3)-[alpha-D-Man-(1->2)-alpha-D-Man-(1->3)-[alpha-D-Man-(1->2)-alpha-D-Man-(1->6)]-alpha-D-Man-(1->6)]-beta-D-Man-(1->4)-beta-D-GlcNAc-(1->4)-alpha-D-GlcNAc-diphospho-di-trans,poly-cis-dolichol + a di-trans,poly-cis-dolichyl beta-D-glucosyl phosphate = an alpha-D-Glc-(1->3)-alpha-D-Glc-(1->3)-alpha-D-Man-(1->2)-alpha-D-Man-(1->2)-alpha-D-Man-(1->3)-[alpha-D-Man-(1->2)-alpha-D-Man-(1->3)-[alpha-D-Man-(1->2)-alpha-D-Man-(1->6)]-alpha-D-Man-(1->6)]-beta-D-Man-(1->4)-beta-D-GlcNAc-(1->4)-alpha-D-GlcNAc-diphospho-di-trans,poly-cis-dolichol + a di-trans,poly-cis-dolichyl phosphate + H(+)
Left side:
- an alpha-D-Glc-(1->3)-alpha-D-Man-(1->2)-alpha-D-Man-(1->2)-alpha-D-Man-(1->3)-[alpha-D-Man-(1->2)-alpha-D-Man-(1->3)-[alpha-D-Man-(1->2)-alpha-D-Man-(1->6)]-alpha-D-Man-(1->6)]-beta-D-Man-(1->4)-beta-D-GlcNAc-(1->4)-alpha-D-GlcNAc-diphospho-di-trans,poly-cis-dolichol: POLYMER:19521; formula C96H162N2O67P2(C5H8)n-1, charge (-2)(0)n-1; polymer of CHEBI:132521
- a di-trans,poly-cis-dolichyl beta-D-glucosyl phosphate: POLYMER:19502; formula C26H46O9P(C5H8)n-1, charge (-1)(0)n-1; polymer of CHEBI:57525
Right side:
- an alpha-D-Glc-(1->3)-alpha-D-Glc-(1->3)-alpha-D-Man-(1->2)-alpha-D-Man-(1->2)-alpha-D-Man-(1->3)-[alpha-D-Man-(1->2)-alpha-D-Man-(1->3)-[alpha-D-Man-(1->2)-alpha-D-Man-(1->6)]-alpha-D-Man-(1->6)]-beta-D-Man-(1->4)-beta-D-GlcNAc-(1->4)-alpha-D-GlcNAc-diphospho-di-trans,poly-cis-dolichol: POLYMER:19522; formula C102H172N2O72P2(C5H8)n-1, charge (-2)(0)n-1; polymer of CHEBI:132522
- a di-trans,poly-cis-dolichyl phosphate: POLYMER:19498; formula C20H35O4P(C5H8)n-1, charge (-2)(0)n-1; polymer of CHEBI:57683
- H(+) [hydron]: CHEBI:15378; formula H, charge 1; SMILES [H+]
Status: approved, chemically balanced.
Gene Ontology function: GO:0042283 dolichyl pyrophosphate Glc1Man9GlcNAc2 alpha-1,3-glucosyltransferase activity
Cross-references: MetaCyc RXN-5471; KEGG R06263

Enzymes curated in Swiss-Prot (20 proteins, 20 organisms):
- Homo sapiens (Human): ALG8, Dolichyl pyrophosphate Glc1Man9GlcNAc2 alpha-1,3-glucosyltransferase (Q9BVK2; physiological direction left-to-right; experimental; PMID:12480927, PMID:15235028)
- Saccharomyces cerevisiae (strain ATCC 204508 / S288c) (Baker's yeast): ALG8, Dolichyl pyrophosphate Glc1Man9GlcNAc2 alpha-1,3-glucosyltransferase (P40351; physiological direction left-to-right; experimental; PMID:3536907)
- Arabidopsis thaliana (Mouse-ear cress): At2g44660, Dolichyl pyrophosphate Glc1Man9GlcNAc2 alpha-1,3-glucosyltransferase (O80505; physiological direction left-to-right; by similarity)
- Aspergillus nidulans (strain FGSC A4 / ATCC 38163 / CBS 112.46 / NRRL 194 / M139) (Emericella nidulans): alg8, Dolichyl pyrophosphate Glc1Man9GlcNAc2 alpha-1,3-glucosyltransferase (Q5AWM9; physiological direction left-to-right; by similarity)
- Aspergillus oryzae (strain ATCC 42149 / RIB 40) (Yellow koji mold): alg8, Dolichyl pyrophosphate Glc1Man9GlcNAc2 alpha-1,3-glucosyltransferase (Q2UB20; physiological direction left-to-right; by similarity)
- Bos taurus (Bovine): ALG8, Dolichyl pyrophosphate Glc1Man9GlcNAc2 alpha-1,3-glucosyltransferase (Q0P5D9; physiological direction left-to-right; by similarity)
- Caenorhabditis elegans: algn-8, Dolichyl pyrophosphate Glc1Man9GlcNAc2 alpha-1,3-glucosyltransferase (P52887; physiological direction left-to-right; by similarity)
- Candida albicans (strain SC5314 / ATCC MYA-2876) (Yeast): ALG8, Dolichyl pyrophosphate Glc1Man9GlcNAc2 alpha-1,3-glucosyltransferase (Q5AJD2; physiological direction left-to-right; by similarity)
- Candida glabrata (strain ATCC 2001 / BCRC 20586 / JCM 3761 / NBRC 0622 / NRRL Y-65 / CBS 138) (Yeast) (Nakaseomyces glabratus): ALG8, Dolichyl pyrophosphate Glc1Man9GlcNAc2 alpha-1,3-glucosyltransferase (Q6FKM3; physiological direction left-to-right; by similarity)
- Chaetomium globosum (strain ATCC 6205 / CBS 148.51 / DSM 1962 / NBRC 6347 / NRRL 1970) (Soil fungus): ALG8, Dolichyl pyrophosphate Glc1Man9GlcNAc2 alpha-1,3-glucosyltransferase (Q2HA14; physiological direction left-to-right; by similarity)
- Coccidioides immitis (strain RS) (Valley fever fungus): ALG8, Dolichyl pyrophosphate Glc1Man9GlcNAc2 alpha-1,3-glucosyltransferase (Q1DJR8; physiological direction left-to-right; by similarity)
- Debaryomyces hansenii (strain ATCC 36239 / CBS 767 / BCRC 21394 / JCM 1990 / NBRC 0083 / IGC 2968) (Yeast) (Torulaspora hansenii): ALG8, Dolichyl pyrophosphate Glc1Man9GlcNAc2 alpha-1,3-glucosyltransferase (Q6BRE5; physiological direction left-to-right; by similarity)
- Dictyostelium discoideum (Social amoeba): alg8, Dolichyl pyrophosphate Glc1Man9GlcNAc2 alpha-1,3-glucosyltransferase (Q554E2; physiological direction left-to-right; by similarity)
- Drosophila melanogaster (Fruit fly): xit, Probable dolichyl pyrophosphate Glc1Man9GlcNAc2 alpha-1,3-glucosyltransferase (Q9W3V8)
- Eremothecium gossypii (strain ATCC 10895 / CBS 109.51 / FGSC 9923 / NRRL Y-1056) (Yeast) (Ashbya gossypii): ALG8, Dolichyl pyrophosphate Glc1Man9GlcNAc2 alpha-1,3-glucosyltransferase (Q759R3; physiological direction left-to-right; by similarity)
- Gibberella zeae (strain ATCC MYA-4620 / CBS 123657 / FGSC 9075 / NRRL 31084 / PH-1) (Wheat head blight fungus) (Fusarium graminearum): ALG8, Dolichyl pyrophosphate Glc1Man9GlcNAc2 alpha-1,3-glucosyltransferase (Q4IJT0; physiological direction left-to-right; by similarity)
- Kluyveromyces lactis (strain ATCC 8585 / CBS 2359 / DSM 70799 / NBRC 1267 / NRRL Y-1140 / WM37) (Yeast) (Candida sphaerica): ALG8, Dolichyl pyrophosphate Glc1Man9GlcNAc2 alpha-1,3-glucosyltransferase (Q6CJR2; physiological direction left-to-right; by similarity)
- Mus musculus (Mouse): Alg8, Dolichyl pyrophosphate Glc1Man9GlcNAc2 alpha-1,3-glucosyltransferase (Q6P8H8; physiological direction left-to-right; by similarity)
- Neurospora crassa (strain ATCC 24698 / 74-OR23-1A / CBS 708.71 / DSM 1257 / FGSC 987): alg-8, Dolichyl pyrophosphate Glc1Man9GlcNAc2 alpha-1,3-glucosyltransferase (Q7RXP5; physiological direction left-to-right; by similarity)
- Schizosaccharomyces pombe (strain 972 / ATCC 24843) (Fission yeast): alg8, Dolichyl pyrophosphate Glc1Man9GlcNAc2 alpha-1,3-glucosyltransferase (Q10479; physiological direction left-to-right; by similarity)

Literature: PMID:8016100, PMID:12480927, PMID:3536907
